Reaction: formaldehyde (MNXM1364673) + N,N-dimethylglycine (MNXM464) + H2O2 (MNXM732620) = glycine betaine (MNXM289) + O2 (MNXM735438) + H2O (WATER)
Mass and charge balanced.
Compounds:
- formaldehyde (MNXM1364673; chebi:16842), CH2O, charge 0, SMILES [H]C([H])=O
- N,N-dimethylglycine (MNXM464; chebi:58251), C4H9NO2, charge 0, SMILES C[NH+](C)CC(=O)[O-]
- H2O2 (MNXM732620; chebi:16240), H2O2, charge 0, SMILES [H]OO[H]
- glycine betaine (MNXM289; chebi:17750), C5H11NO2, charge 0, SMILES C[N+](C)(C)CC(=O)[O-]
- O2 (MNXM735438; chebi:15379), O2, charge 0, SMILES O=O
- H2O (WATER; mnx:WATER), H2O, charge 0, SMILES [H]O[H]

The same reaction in each source database:
- BiGG: Formaldehyde + Hydrogen peroxide + N,N-Dimethylglycine = Glycine betaine + H2O H2O + O2 O2

Names: Glycine betaine demethylase

Source identifiers: BiGG GBDM
MetaNetX MNXR198350
